Cg0979 - Corynebacteriaceae
Corynebacteriaceae, RegPrecise 3

Biological process: Lipoprotein export
Regulator family: PadR
Regulator type: Transcription factor
Regulation mode: repressor
Genomes: Corynebacterium efficiens YS-314 (3 genes); Corynebacterium glutamicum ATCC 13032 (3 genes); Corynebacterium aurimucosum ATCC 700975 (3 genes)
Most common sites: GTTACTGGGTAAC, GTTACTGGGTATC, GTTACCCGGTAAC

Regulated gene orthologs, most conserved first:
- cg0979 (Predicted lipoprotein export transcriptional regulator, ParR family): 3 of 3 genomes (CE0933, cg0979, cauri_0806)
- cg0978 (Predicted lipoprotein release ABC transporter, ATP-binding protein): 3 of 3 genomes (CE0932, cg0978, cauri_0805)
- cg0977 (Predicted lipoprotein release ABC transporter, permease protein): 3 of 3 genomes (CE0931, cg0977, cauri_0804)
